Automatic matches of the figure's words to Homo sapiens gene names (unchecked): JAK2, GRB2, STAT3, SOCS1
Automatic matches of the figure's words to Mus musculus gene names (unchecked): Jak2, Grb2, soc, Stat3, Socs1

Caption: GHR-JAK2-STAT pathway inhibition mediated by PTP-1B, SHP-1, SHP2 and SIRPα1. PTP-1B dephosphorylates residual tyrosines of JAK2, GHR, STAT3 or STAT5. PTP-H1 dephosphorylates GHR acting through the JAK2 activity down-regulation. SHP-1 mechanism of action: direct dephosphorylation of JAK2; targeting of the SOCS1–Grb2 complex to JAK2; dephosphorylation of STAT5β in nucleus. SHP-2 mechanism of action: direct dephosphorylation of STAT, binding of SHP-2 to phosphotyrosines and dephosphorylation of GHR complex; binding of SHP-2 to JAK2 via SIRPα1. SIRPα1 after the GHR activation binds to JAK2 and creates binding site for SHP-2. Box 1—proline-rich domain; FERM—N-terminal 4.1, Ezrin, Radixin, Moesin domain; GHR—growth hormone receptor; Grb2—growth factor receptor-bound protein 2; JAK2—Janus kinase 2; P—phosphorylation marker; PTP—Protein tyrosine phosphatase; SHP—Src homology phosphatase; SOCS1—suppressor of cytokine signaling 1; STAT—signal transducer and activator of transcription.
Paper: Post-Receptor Inhibitors of the GHR-JAK2-STAT Pathway in the Growth Hormone Signal Transduction. Maciej Wójcik, et al. Int J Mol Sci. 2018 Jul;19(7):1843. PMC6073700, F5
Pathway figure: GHR-JAK2-STAT pathway inhibition mediated by PTP-1B, SHP-1, SHP2 and SIRPA1
